17,20-dihydroxyvitamin D2
Homo sapiens, Comparative Toxicogenomics Database, MeSH C512457

Interactions in context:
- CYP11A1 protein results in increased chemical synthesis of 17,20-dihydroxyvitamin D2 (PMID 24382416)

Effects on cell and tissue processes:
- [22-hydroxycholesterol results in decreased xenobiotic metabolic process] which results in decreased chemical synthesis of 17,20-dihydroxyvitamin D2, in Placenta, Mitochondria (PMID 24382416)
